MNXR174321: endo-alpha-sialidase

Reaction: fragments-of-polysialic-acid (MNXM512139) = polysialic-acid (MNXM680728)
Mass and charge balanced.
Compounds:
- fragments-of-polysialic-acid (MNXM512139; seedM:cpd28491), C44H64N4O33*2, charge -4, SMILES [*]O[C@H](CO)[C@@H](O)[C@@H]1O[C@@](O[C@H](CO)[C@@H](O)[C@@H]2O[C@@](O[C@H](CO)[C@@H](O)[C@@H]3O[C@@](O[C@H](CO)[C@@H](O)[C@@H]4O[C@@](O[*])(C(=O)[O-])C[C@H](O)[C@H]4NC(C)=O)(C(=O)[O-])C[C@H](O)[C@H]3NC(C)=O)(C(=O)[O-])C[C@H](O)[C@H]2NC(C)=O)(C(=O)[O-])C[C@H](O)[C@H]1NC(C)=O
- polysialic-acid (MNXM680728; seedM:cpd28530), C44H64N4O33*2, charge -4, SMILES [*]O[C@H](CO)[C@@H](O)[C@@H]1O[C@@](O[C@H](CO)[C@@H](O)[C@@H]2O[C@@](O[C@H](CO)[C@@H](O)[C@@H]3O[C@@](O[C@H](CO)[C@@H](O)[C@@H]4O[C@@](O[*])(C(=O)[O-])C[C@H](O)[C@H]4NC(C)=O)(C(=O)[O-])C[C@H](O)[C@H]3NC(C)=O)(C(=O)[O-])C[C@H](O)[C@H]2NC(C)=O)(C(=O)[O-])C[C@H](O)[C@H]1NC(C)=O
EC numbers: 3.2.1.129 (endo-alpha-sialidase)

The same reaction in each source database:
- ModelSEED rxn17909 (endo-alpha-sialidase; 3.2.1.129-RXN.c; endo-N; endo-N-acetylneuraminidase; endo-N-acylneuraminidase; endoneuraminidase; endosialidase; poly(alpha-2,8-sialoside) alpha-2,8-sialosylhydrolase; poly(alpha-2,8-sialosyl) endo-N-acetylneuraminidase; polysialoside (2->8)-alpha-sialosylhydrolase): polysialic-acid = fragments-of-polysialic-acid
